((5Z)5-(1,3-benzodioxol-5-yl)methylene-2-phenylamino-3,5-dihydro-4H-imidazol-4-one)
organism not stated, Comparative Toxicogenomics Database, MeSH C578491

Interactions in context:
- ((5Z)5-(1,3-benzodioxol-5-yl)methylene-2-phenylamino-3,5-dihydro-4H-imidazol-4-one) inhibits the reaction [CLK2 protein results in increased phosphorylation of SRSF7 protein] (PMID 21615147)
- ((5Z)5-(1,3-benzodioxol-5-yl)methylene-2-phenylamino-3,5-dihydro-4H-imidazol-4-one) inhibits the reaction [CLK4 protein results in increased phosphorylation of SRSF7 protein] (PMID 21615147)
- ((5Z)5-(1,3-benzodioxol-5-yl)methylene-2-phenylamino-3,5-dihydro-4H-imidazol-4-one) inhibits the reaction [DYRK3 protein results in increased phosphorylation of SRSF7 protein] (PMID 21615147)

Effects on cell and tissue processes:
- ((5Z)5-(1,3-benzodioxol-5-yl)methylene-2-phenylamino-3,5-dihydro-4H-imidazol-4-one) affects mRNA splicing, via spliceosome (PMID 21615147)
